Relations of Homo sapiens ST8SIA1 in Comparative Toxicogenomics Database, through Pathway Commons
This database curates links between chemicals and genes. Its gene-to-gene pairs are inferred by rule, often only because both genes are linked to the same chemical, so the cited papers may not show a direct effect.

ST8SIA1 has its expression controlled by NOG [PMID 27188386].
ST8SIA1 is affected by 2,3,7,8-tetrachlorodibenzodioxine [PMID 19684285, 19933214, 20159946]; Aflatoxin B2 alpha [PMID 30157460]; acrylamide [PMID 32763439]; aflatoxin B1 [PMID 30157460]; benzo[a]pyrene [PMID 27901495]; benzo[e]pyrene [PMID 30157460]; bis(2-ethylhexyl) phthalate [PMID 31163220]; calcitriol [PMID 16002434]; carmustine [PMID 15980968]; cycloheximide [PMID 19684285]; dorsomorphin [PMID 27188386]; emodin [PMID 16045814]; methapyrilene [PMID 30157460]; nickel atom [PMID 25583101]; progesterone [PMID 20864642]; silicon dioxide [PMID 25895662]; trichostatin A [PMID 24935251]; valproic acid [PMID 23179753, 25979313, 26272509, 27188386]; zearalenone [PMID 36828454].